One subsystem of iEC042_1314, a genome-scale metabolic model of Escherichia coli 042: 14 reactions and 21 genes.

1. Fumarate reductase, EC 1.3.99.1
   2-Demethylmenaquinol 8 + Fumarate => 2-Demethylmenaquinone 8 + Succinate  (cytosol)
   Genes: frdD [EC042_4627] and frdC [EC042_4628] and frdB [EC042_4629] and frdA [EC042_4630]
   MetaNetX MNXR99639

2. Succinyl-CoA synthetase (ADP-forming), EC 6.2.1.5
   ATP + CoA + Succinate <=> ADP + Phosphate + Succinyl-CoA  (cytosol)
   Genes: sucC [EC042_0745] and sucD [EC042_0746]
   Rhea 17664, 17663; KEGG R00405; MetaNetX MNXR104635

3. Fumarase, EC 4.2.1.2
   Fumarate + H2O <=> L-Malate  (cytosol)
   Genes: fumA [EC042_1780] or fumC [EC042_1779]
   Rhea 12463, 12461; KEGG R01082; MetaNetX MNXR99705

4. Malate dehydrogenase, EC 1.1.1.37, 1.1.1.299
   L-Malate + NAD+ <=> H+ + NADH + Oxaloacetate  (cytosol)
   Genes: mdh [EC042_3521]
   Rhea 21432, 21433; KEGG R00342; MetaNetX MNXR101439

5. Citrate synthase, EC 2.3.3.16, 2.3.3.1, 2.3.3.3
   Acetyl-CoA + H2O + Oxaloacetate => Citrate + CoA + H+  (cytosol)
   Genes: gltA [EC042_0737]
   Rhea 16847, 16846; KEGG R00351; MetaNetX MNXR96920

6. Aconitase (half-reaction A, Citrate hydro-lyase), EC 4.2.1.3
   Citrate <=> Cis-Aconitate + H2O  (cytosol)
   Genes: acnB [EC042_0117] or acnA [EC042_1401]
   Rhea 10230, 10229; KEGG R01325; MetaNetX MNXR95386

7. Aconitase (half-reaction B, Isocitrate hydro-lyase), EC 4.2.1.3
   Cis-Aconitate + H2O <=> Isocitrate  (cytosol)
   Genes: acnB [EC042_0117] or acnA [EC042_1401]
   Rhea 22145, 22144; KEGG R01900; MetaNetX MNXR95387

8. Isocitrate dehydrogenase (NADP), EC 1.1.1.42
   Isocitrate + NADP+ <=> 2-Oxoglutarate + CO2 + NADPH  (cytosol)
   Genes: icd [EC042_1207]
   Rhea 19629, 19630; KEGG R00267; MetaNetX MNXR100781

9. 2-Oxogluterate dehydrogenase, EC 1.2.1.52, 2.3.1.61, 1.8.1.4, 1.2.4.2
   2-Oxoglutarate + CoA + NAD+ => CO2 + NADH + Succinyl-CoA  (cytosol)
   Genes: lpdA [EC042_0115] and sucA [EC042_0743] and sucB [EC042_0744]
   Rhea 27789, 27788; KEGG R08549; MetaNetX MNXR95655

10. Citrate lyase, EC 4.1.3.6
   Citrate => Acetate + Oxaloacetate  (cytosol)
   Genes: (citF [EC042_0652] and citE [EC042_0653] and citD [EC042_0653A]) and citX [EC042_0651]
   Rhea 10763, 10762; KEGG R00362; MetaNetX MNXR96731

11. Malate oxidase, EC 1.1.5.4
   L-Malate + O2 <=> Hydrogen peroxide + Oxaloacetate  (cytosol)
   Rhea 10513, 10512; KEGG R00360; MetaNetX MNXR101715

12. Malate dehydrogenase (ubiquinone 8 as acceptor)
   L-Malate + Ubiquinone-8 => Oxaloacetate + Ubiquinol-8  (cytosol)
   Genes: mqo [EC042_2451]
   Rhea 29084, 29086; MetaNetX MNXR101440

13. Malate dehydrogenase (menaquinone 8 as acceptor)
   L-Malate + Menaquinone 8 => Menaquinol 8 + Oxaloacetate  (cytosol)
   Genes: mqo [EC042_2451]
   Rhea 29090, 29089; MetaNetX MNXR101441

14. Fumarate reductase
   Fumarate + Menaquinol 8 => Menaquinone 8 + Succinate  (cytosol)
   Genes: frdD [EC042_4627] and frdC [EC042_4628] and frdB [EC042_4629] and frdA [EC042_4630]
   Rhea 29216, 29215; MetaNetX MNXR99637

Subsystem: Citric Acid Cycle